Reaction catalysed:
- acetophenone + hydrogencarbonate + 2 ATP + H2O = 3-oxo-3-phenylpropanoate + 2 ADP + 2 phosphate + 2 H(+)
Rhea reactions: acetophenone + hydrogencarbonate + 2 ATP + H2O = 3-oxo-3-phenylpropanoate + 2 ADP + 2 phosphate + 2 H(+) (RHEA:28647)
Cofactors recorded on its proteins: Mg(2+) (5), Mn(2+) (5)

Swiss-Prot proteins (5 in 1 organisms):
- Aromatoleum aromaticum (strain DSM 19018 / LMG 30748 / EbN1) (Azoarcus sp. (strain EbN1)): apc1 (Q5P5G2), apc2 (Q5P5G3), apc3 (Q5P5G4), apc4 (Q5P5G5), apc5 (Q5P5G6)

This is EC 6.4.1.8, acetophenone carboxylase.
Class: Ligases (EC 6.-.-.-) > Forming carbon-carbon bonds (EC 6.4.-.-) > Forming carbon-carbon bonds (EC 6.4.1.-)
Comments:
- The enzyme is involved in anaerobic degradation of ethylbenzene.
- No activity with acetone, butanone, 4-hydroxy-acetophenone or 4-amino-acetophenone.
